RESF1 (chromosome 12 open reading frame 35)
Signalling relations curated in SPIKE. Organism: Homo sapiens.

- Interacts with: TBC1D4 (Y2H) [PMID 17145710]; EXOC1 (Y2H) [PMID 17145710]